RGPD4-AS1 (Homo sapiens): relations recorded in Comparative Toxicogenomics Database

RGPD4-AS1 is affected by aflatoxin B1 [PMID 27153756]; valproic acid [PMID 29154799].